Compound: alpha-Santalol
KEGG compound C09719

Properties:
* Formula: C15H24O
* Exact mass: 220.1827
* Mol weight: 220.35

Classification:
* Lipids > PR  Prenol lipids > PR01 Isoprenoids > PR0103 C15 isoprenoids (sesquiterpenes) > PR010380 Campherenane and santalane sesquiterpenoids
* Phytochemical compounds > Terpenoids > Sesquiterpenoids (C15) > Others

Cross-references:
* CAS: 115-71-9
* PubChem: 11907
* ChEBI: 10330 195960
* LIPIDMAPS: LMPR0103800002
* KNApSAcK: C00003182
* J-GLOBAL: J9.347E
